4-methylsulfanyl-2-oxobutanoate + L-tyrosine = 3-(4-hydroxyphenyl)pyruvate + L-methionine
Rhea reaction RHEA:47084

Participants:
- 4-methylsulfanyl-2-oxobutanoate [4-methylthio-2-oxobutanoate]: CHEBI:16723; formula C5H7O3S, charge -1; SMILES CSCCC(=O)C(=O)[O-]
- L-tyrosine [L-tyrosine zwitterion]: CHEBI:58315; formula C9H11NO3, charge 0; SMILES [NH3+][C@@H](Cc1ccc(O)cc1)C(=O)[O-]
- 3-(4-hydroxyphenyl)pyruvate: CHEBI:36242; formula C9H7O4, charge -1; SMILES O=C([O-])C(=O)Cc1ccc(O)cc1
- L-methionine [L-methionine zwitterion]: CHEBI:57844; formula C5H11NO2S, charge 0; SMILES CSCC[C@H]([NH3+])C(=O)[O-]
Reaction SMILES (left to right): CSCCC(=O)C(=O)[O-].[NH3+][C@@H](CC1=CC=C(O)C=C1)C(=O)[O-]>>O=C([O-])C(=O)CC1=CC=C(O)C=C1.CSCC[C@H]([NH3+])C(=O)[O-]
Status: approved, chemically balanced.
Gene Ontology function: GO:0010326 L-methionine:oxo-acid transaminase activity
Specific form of: an aromatic L-alpha-amino acid + 4-methylsulfanyl-2-oxobutanoate = an aromatic oxo-acid + L-methionine (RHEA:47800)

Enzymes curated in Swiss-Prot (1 proteins, 1 organisms):
- Klebsiella pneumoniae: tyrB, Tyrosine aminotransferase (O85746)

Literature: PMID:10074065
